Organism: Saccharomyces cerevisiae S288C
Source: Saccharomyces Genome Database

Targets (387):
- RDN25-1, 25S ribosomal RNA: microarray RNA expression level
- YAL004W: microarray RNA expression level
- CYS3 (YAL012W), cystathionine gamma-lyase CYS3: microarray RNA expression level
- TPD3 (YAL016W), protein phosphatase 2A structural subunit TPD3: microarray RNA expression level
- CDC19 (YAL038W), pyruvate kinase CDC19: microarray RNA expression level
- CLN3 (YAL040C), cyclin CLN3: microarray RNA expression level
- ERV46 (YAL042W), retrograde cargo receptor ERV46: microarray RNA expression level
- YAL064W-B, uncharacterized protein: microarray RNA expression level
- YAL065C, uncharacterized protein: microarray RNA expression level
- YAR009C, truncated gag-pol fusion protein: microarray RNA expression level
- YAR010C, gag protein: microarray RNA expression level
- YBL005W-A, gag protein: microarray RNA expression level
- YBL005W-B, gag-pol fusion protein: microarray RNA expression level
- HEK2 (YBL032W), Hek2p: microarray RNA expression level
- PIN4 (YBL051C), Pin4p: microarray RNA expression level
- IAI11 (YBL059W), Iai11p: microarray RNA expression level
- SEF1 (YBL066C), Sef1p: microarray RNA expression level
- RPS8A (YBL072C), 40S ribosomal protein eS8 RPS8A: microarray RNA expression level
- YBL081W, uncharacterized protein: microarray RNA expression level
- ATP1 (YBL099W), F1F0 ATP synthase subunit alpha: microarray RNA expression level
- YBL100C: microarray RNA expression level
- MIX23 (YBL107C), Mix23p: microarray RNA expression level
- YBL111C, uncharacterized protein: microarray RNA expression level
- YBL112C, uncharacterized protein: microarray RNA expression level
- YBL113C, uncharacterized protein: microarray RNA expression level
- RCR1 (YBR005W), Rcr1p: microarray RNA expression level
- HHF1 (YBR009C), histone H4: microarray RNA expression level
- YBR012W-A, gag protein: microarray RNA expression level
- MNN2 (YBR015C), alpha-1,2-mannosyltransferase MNN2: microarray RNA expression level
- RPL4A (YBR031W), 60S ribosomal protein uL4 RPL4A: microarray RNA expression level
- ATP3 (YBR039W), F1F0 ATP synthase subunit gamma: microarray RNA expression level
- NRG2 (YBR066C), Nrg2p: microarray RNA expression level
- TIP1 (YBR067C), putative lipase: microarray RNA expression level
- BAP2 (YBR068C), branched-chain amino acid permease BAP2: microarray RNA expression level
- TAT1 (YBR069C), amino acid transporter TAT1: microarray RNA expression level
- ECM33 (YBR078W), Ecm33p: microarray RNA expression level
- UBC4 (YBR082C), E2 ubiquitin-conjugating protein UBC4: microarray RNA expression level
- TEF2 (YBR118W), translation elongation factor EF-1 alpha: microarray RNA expression level
- CBP6 (YBR120C), Cbp6p: microarray RNA expression level
- ADH5 (YBR145W), alcohol dehydrogenase ADH5: microarray RNA expression level
- SLI15 (YBR156C), Sli15p: microarray RNA expression level
- AMN1 (YBR158W), Amn1p: microarray RNA expression level
- TOS1 (YBR162C), Tos1p: microarray RNA expression level
- PGI1 (YBR196C), glucose-6-phosphate isomerase: microarray RNA expression level
- SDS24 (YBR214W), Sds24p: microarray RNA expression level
- ARC40 (YBR234C), Arc40p: microarray RNA expression level
- AAG1 (YBR238C), TORC1-signaling effector AAG1: microarray RNA expression level
- ARO4 (YBR249C), 3-deoxy-7-phosphoheptulonate synthase ARO4: microarray RNA expression level
- SHM1 (YBR263W), glycine hydroxymethyltransferase SHM1: microarray RNA expression level
- APE3 (YBR286W), aminopeptidase Y: microarray RNA expression level
- YBR287W, uncharacterized protein: microarray RNA expression level
- ILV6 (YCL009C), acetolactate synthase regulatory subunit: microarray RNA expression level
- YCL020W, gag protein: microarray RNA expression level
- HIS4 (YCL030C), trifunctional histidinol dehydrogenase/phosphoribosyl-AMP cyclohydrolase/phosphoribosyl-ATP diphosphatase: microarray RNA expression level
- PDI1 (YCL043C), protein disulfide isomerase PDI1: microarray RNA expression level
- EMC1 (YCL045C), Emc1p: microarray RNA expression level
- LRE1 (YCL051W), Lre1p: microarray RNA expression level
- SPB1 (YCL054W), 27S pre-rRNA (guanosine2922-2'-O)-methyltransferase: microarray RNA expression level
- FYV5 (YCL058C), Fyv5p: microarray RNA expression level
- CHA1 (YCL064C), L-serine/L-threonine ammonia-lyase CHA1: microarray RNA expression level
- PGK1 (YCR012W), phosphoglycerate kinase: microarray RNA expression level
- RIM1 (YCR028C-A), Rim1p: microarray RNA expression level
- ARE1 (YCR048W), sterol acyltransferase: microarray RNA expression level
- THR4 (YCR053W), threonine synthase THR4: microarray RNA expression level
- RSA4 (YCR072C), Rsa4p: microarray RNA expression level
- AHC2 (YCR082W), Ahc2p: microarray RNA expression level
- GPD1 (YDL022W), glycerol-3-phosphate dehydrogenase (NAD(+)) GPD1: microarray RNA expression level
- BSC1 (YDL037C), Bsc1p: microarray RNA expression level
- PMT1 (YDL095W), dolichyl-phosphate-mannose-protein mannosyltransferase PMT1: microarray RNA expression level
- OPI6 (YDL096C), Dubious open reading frame; unlikely to encode a functional protein, based on available experimental and comparative sequence data; partially overlaps verified gene PMT1/YDL095W; YDL096C is not essential: microarray RNA expression level
- CDC48 (YDL126C), AAA family ATPase CDC48: microarray RNA expression level
- VCX1 (YDL128W), Vcx1p: microarray RNA expression level
- VMA1 (YDL185W), H(+)-transporting V1 sector ATPase subunit A: microarray RNA expression level
- YDR034C-C, gag protein: microarray RNA expression level
- YDR034C-D, gag-pol fusion protein: microarray RNA expression level
- YDR098C-A, gag protein: microarray RNA expression level
- YDR098C-B, gag-pol fusion protein: microarray RNA expression level
- TVP15 (YDR100W), Tvp15p: microarray RNA expression level
- YDR149C: microarray RNA expression level
- YDR170W-A, gag protein: microarray RNA expression level
- CCT6 (YDR188W), chaperonin-containing T-complex subunit CCT6: microarray RNA expression level
- MSS116 (YDR194C), ATP-dependent RNA helicase: microarray RNA expression level
- YDR210W-A, gag protein: microarray RNA expression level
- LYS4 (YDR234W), homoaconitate hydratase LYS4: microarray RNA expression level
- SEC26 (YDR238C), coatomer subunit beta: microarray RNA expression level
- YDR261C-C, gag protein: microarray RNA expression level
- YDR261C-D, gag-pol fusion protein: microarray RNA expression level
- HEL2 (YDR266C), E3 ubiquitin-protein ligase HEL2: microarray RNA expression level
- SRP101 (YDR292C), signal recognition particle receptor subunit alpha: microarray RNA expression level
- SSD1 (YDR293C), mRNA-binding translational repressor SSD1: microarray RNA expression level
- ATP5 (YDR298C), F1F0 ATP synthase subunit 5: microarray RNA expression level
- YDR316W-A, gag protein: microarray RNA expression level
- YDR316W-B, gag-pol fusion protein: microarray RNA expression level
- TIM11 (YDR322C-A), F1F0 ATP synthase subunit e: microarray RNA expression level
- YDR327W: microarray RNA expression level
- GPI8 (YDR331W), GPI-anchor transamidase: microarray RNA expression level
- SPC110 (YDR356W), Spc110p: microarray RNA expression level
- YDR365W-A, gag protein: microarray RNA expression level
- ARO10 (YDR380W), phenylpyruvate decarboxylase ARO10: microarray RNA expression level
- EFT2 (YDR385W), elongation factor 2: microarray RNA expression level
- RVS167 (YDR388W), amphiphysin: microarray RNA expression level
- PPZ2 (YDR436W), salt homeostasis regulator: microarray RNA expression level
- YDR444W, putative hydrolase: microarray RNA expression level
- SNF1 (YDR477W), AMP-activated serine/threonine-protein kinase catalytic subunit SNF1: microarray RNA expression level
- VAC8 (YEL013W), protein anchor VAC8: microarray RNA expression level
- GLY1 (YEL046C), threonine aldolase GLY1: microarray RNA expression level
- SIT1 (YEL065W), siderophore transporter: microarray RNA expression level
- PMI40 (YER003C), mannose-6-phosphate isomerase PMI40: microarray RNA expression level
- ARB1 (YER036C), ATP-binding cassette family ATPase ARB1: microarray RNA expression level
- YEN1 (YER041W), crossover junction endodeoxyribonuclease: microarray RNA expression level
- FCY2 (YER056C), purine-cytosine permease: microarray RNA expression level
- RNR1 (YER070W), ribonucleotide-diphosphate reductase subunit RNR1: microarray RNA expression level
- ALD5 (YER073W), aldehyde dehydrogenase (NAD(P)(+)) ALD5: microarray RNA expression level
- ILV1 (YER086W), threonine ammonia-lyase ILV1: microarray RNA expression level
- TRP2 (YER090W), anthranilate synthase TRP2: microarray RNA expression level
- KAP123 (YER110C), karyopherin KAP123: microarray RNA expression level
- RSP5 (YER125W), NEDD4 family E3 ubiquitin-protein ligase: microarray RNA expression level
- YER137C-A, gag protein: microarray RNA expression level
- YER138C, gag-pol fusion protein: microarray RNA expression level
- FTR1 (YER145C), high-affinity iron permease FTR1: microarray RNA expression level
- SPI1 (YER150W), Spi1p: microarray RNA expression level
- YER159C-A, gag protein: microarray RNA expression level
- PAB1 (YER165W), polyadenylate-binding protein: microarray RNA expression level
- YRF1-2 (YER190W), Y' element ATP-dependent helicase protein 1 copy 2: microarray RNA expression level
- YFL002W-A, gag-pol fusion protein: microarray RNA expression level
- YFL002W-B, gag protein: microarray RNA expression level
- VTC2 (YFL004W), vacuolar transporter chaperone: microarray RNA expression level
- LPD1 (YFL018C), dihydrolipoyl dehydrogenase: microarray RNA expression level
- HAC1 (YFL031W), transcription factor HAC1: microarray RNA expression level
- YFL064C, uncharacterized protein: microarray RNA expression level
- YFL066C, Y' element ATP-dependent helicase: microarray RNA expression level
- YFL067W, uncharacterized protein: microarray RNA expression level
- GCN20 (YFR009W), putative AAA family ATPase GCN20: microarray RNA expression level
- YFR018C, uncharacterized protein: microarray RNA expression level
- HXK1 (YFR053C), hexokinase 1: microarray RNA expression level
- IRC7 (YFR055W), cysteine-S-conjugate beta-lyase IRC7: microarray RNA expression level
- PMA1 (YGL008C), H(+)-exporting P2-type ATPase PMA1: microarray RNA expression level
- PUF4 (YGL014W), Puf4p: microarray RNA expression level
- STT3 (YGL022W), dolichyl-diphosphooligosaccharide--protein glycosyltransferase subunit STT3: microarray RNA expression level
- TRP5 (YGL026C), tryptophan synthase TRP5: microarray RNA expression level
- SCW11 (YGL028C), putative glucan endo-1,3-beta-D-glucosidase: microarray RNA expression level
- AGA2 (YGL032C), Aga2p: microarray RNA expression level
- HOP2 (YGL033W), Hop2p: microarray RNA expression level
- TIF4632 (YGL049C), translation initiation factor eIF4G: microarray RNA expression level
- OLE1 (YGL055W), stearoyl-CoA 9-desaturase: microarray RNA expression level
- PRP43 (YGL120C), DEAH-box ATP-dependent RNA helicase PRP43: microarray RNA expression level
- SEC27 (YGL137W), coatomer subunit beta': microarray RNA expression level
- COX4 (YGL187C), cytochrome c oxidase subunit IV: microarray RNA expression level
- COX13 (YGL191W), cytochrome c oxidase subunit VIa: microarray RNA expression level
- ADE5,7 (YGL234W), bifunctional aminoimidazole ribotide synthase/glycinamide ribotide synthase: microarray RNA expression level
- CSE1 (YGL238W), importin-alpha export receptor: microarray RNA expression level
- GUS1 (YGL245W), glutamate--tRNA ligase GUS1: microarray RNA expression level
- HXK2 (YGL253W), hexokinase 2: microarray RNA expression level
- YGR027W-A, gag protein: microarray RNA expression level
- YGR038C-A, gag protein: microarray RNA expression level
- YGR054W, translation initiation factor 2A: microarray RNA expression level
- MUP1 (YGR055W), Mup1p: microarray RNA expression level
- PIL1 (YGR086C), lipid-binding protein PIL1: microarray RNA expression level
- PDC6 (YGR087C), indolepyruvate decarboxylase 6: microarray RNA expression level
- UTP22 (YGR090W), rRNA-processing protein UTP22: microarray RNA expression level
- VAS1 (YGR094W), valine--tRNA ligase: microarray RNA expression level
- VOA1 (YGR106C), Voa1p: microarray RNA expression level
- NUP57 (YGR119C), FG-nucleoporin NUP57: microarray RNA expression level
- YGR122W, uncharacterized protein: microarray RNA expression level
- PPT1 (YGR123C), protein serine/threonine phosphatase: microarray RNA expression level
- ASN2 (YGR124W), asparagine synthase (glutamine-hydrolyzing) 2: microarray RNA expression level
- CYS4 (YGR155W), cystathionine beta-synthase CYS4: microarray RNA expression level
- CHO2 (YGR157W), phosphatidylethanolamine N-methyltransferase: microarray RNA expression level
- YGR160W: microarray RNA expression level
- YGR161C-C, gag protein: microarray RNA expression level
- YGR161C-D, gag-pol fusion protein: microarray RNA expression level
- YGR161W-A, gag protein: microarray RNA expression level
- TIF4631 (YGR162W), translation initiation factor eIF4G: microarray RNA expression level
- ERG1 (YGR175C), squalene monooxygenase: microarray RNA expression level
- ATF2 (YGR177C), alcohol O-acetyltransferase: microarray RNA expression level
- RNR4 (YGR180C), ribonucleotide-diphosphate reductase subunit RNR4: microarray RNA expression level
- TYS1 (YGR185C), tyrosine--tRNA ligase TYS1: microarray RNA expression level
- PMT6 (YGR199W), dolichyl-phosphate-mannose-protein mannosyltransferase PMT6: microarray RNA expression level
- ADE3 (YGR204W), trifunctional formate-tetrahydrofolate ligase/methenyltetrahydrofolate cyclohydrolase/methylenetetrahydrofolate dehydrogenase ADE3: microarray RNA expression level
- YGR210C, uncharacterized protein: microarray RNA expression level
- YHB1 (YGR234W), flavohemoglobin: microarray RNA expression level
- PFK1 (YGR240C), 6-phosphofructokinase subunit alpha: microarray RNA expression level
- ENO1 (YGR254W), phosphopyruvate hydratase ENO1: microarray RNA expression level
- YGR259C: microarray RNA expression level
- MES1 (YGR264C), methionine--tRNA ligase MES1: microarray RNA expression level
- SLH1 (YGR271W), RNA helicase: microarray RNA expression level
- SCW4 (YGR279C), putative family 17 glucosidase: microarray RNA expression level
- ZUO1 (YGR285C), zuotin: microarray RNA expression level
- ECM34 (YHL043W), Ecm34p: microarray RNA expression level
- YHL049C, uncharacterized protein: microarray RNA expression level
- YHL050C, uncharacterized protein: microarray RNA expression level
- QCR10 (YHR001W-A), ubiquinol--cytochrome-c reductase subunit 10: microarray RNA expression level
- DED81 (YHR019C), asparagine--tRNA ligase DED81: microarray RNA expression level
- YHR020W, proline--tRNA ligase: microarray RNA expression level
- THR1 (YHR025W), homoserine kinase: microarray RNA expression level
- RPN1 (YHR027C), proteasome regulatory particle base subunit RPN1: microarray RNA expression level
- AAP1 (YHR047C), arginine/alanine aminopeptidase: microarray RNA expression level
- TRM5 (YHR070W), tRNA (guanine) methyltransferase: microarray RNA expression level
- PCL5 (YHR071W), Pcl5p: microarray RNA expression level
- OSH3 (YHR073W), oxysterol-binding protein related protein OSH3: microarray RNA expression level
- NAM8 (YHR086W), Nam8p: microarray RNA expression level
- APE4 (YHR113W), aspartyl aminopeptidase: microarray RNA expression level
- TOM71 (YHR117W), protein channel TOM71: microarray RNA expression level
- SET1 (YHR119W), histone methyltransferase SET1: microarray RNA expression level
- ENO2 (YHR174W), phosphopyruvate hydratase ENO2: microarray RNA expression level
- GPI16 (YHR188C), GPI-anchor transamidase subunit GPI16: microarray RNA expression level
- BAT1 (YHR208W), branched-chain-amino-acid transaminase BAT1: microarray RNA expression level
- YHR214C-B, gag-pol fusion protein: microarray RNA expression level
- YHR214C-C, gag protein: microarray RNA expression level
- YHR214W, uncharacterized protein: microarray RNA expression level
- IMD2 (YHR216W), IMP dehydrogenase IMD2: microarray RNA expression level
- YHR218W, uncharacterized protein: microarray RNA expression level
- YHR219W, uncharacterized protein: microarray RNA expression level
- EPS1 (YIL005W), protein disulfide isomerase EPS1: microarray RNA expression level
- FAA3 (YIL009W), long-chain fatty acid-CoA ligase FAA3: microarray RNA expression level
- TIM44 (YIL022W), protein translocase subunit TIM44: microarray RNA expression level
- BCY1 (YIL033C), cAMP-dependent protein kinase regulatory subunit BCY1: microarray RNA expression level
- APQ12 (YIL040W), Apq12p: microarray RNA expression level
- PCL7 (YIL050W), Pcl7p: microarray RNA expression level
- RPN2 (YIL075C), proteasome regulatory particle base subunit RPN2: microarray RNA expression level
- THS1 (YIL078W), threonine--tRNA ligase THS1: microarray RNA expression level
- SDS3 (YIL084C), Sds3p: microarray RNA expression level
- YIL108W, putative metalloendopeptidase: microarray RNA expression level
- SEC24 (YIL109C), COPII subunit SEC24: microarray RNA expression level
- QDR2 (YIL121W), cation transporter: microarray RNA expression level
- SIM1 (YIL123W), putative glucosidase SIM1: microarray RNA expression level
- KGD1 (YIL125W), alpha-ketoglutarate dehydrogenase KGD1: microarray RNA expression level
- SLN1 (YIL147C), histidine kinase: microarray RNA expression level
- SEC11 (YIR022W), signal peptidase complex catalytic subunit SEC11: microarray RNA expression level
- LYS1 (YIR034C), saccharopine dehydrogenase (NAD+, L-lysine-forming): microarray RNA expression level
- CCT8 (YJL008C), chaperonin-containing T-complex subunit CCT8: microarray RNA expression level
- VTC4 (YJL012C), Vtc4p: microarray RNA expression level
- CCT3 (YJL014W), chaperonin-containing T-complex subunit CCT3: microarray RNA expression level
- YJL032W: microarray RNA expression level
- MHP1 (YJL042W), Mhp1p: microarray RNA expression level
- UTP18 (YJL069C), Utp18p: microarray RNA expression level
- CCT7 (YJL111W), chaperonin-containing T-complex subunit CCT7: microarray RNA expression level
- TIF2 (YJL138C), translation initiation factor eIF4A: microarray RNA expression level
- HSP150 (YJL159W), heat shock protein HSP150: microarray RNA expression level
- ILV3 (YJR016C), dihydroxy-acid dehydratase ILV3: microarray RNA expression level
- YJR026W, gag protein: microarray RNA expression level
- YJR027W, gag-pol fusion protein: microarray RNA expression level
- YJR028W, gag protein: microarray RNA expression level
- YJR029W, gag-pol fusion protein: microarray RNA expression level
- SSC1 (YJR045C), Hsp70 family ATPase SSC1: microarray RNA expression level
- CYC1 (YJR048W), cytochrome c isoform 1: microarray RNA expression level
- TMH11 (YJR085C), Tmh11p: microarray RNA expression level
- PMT4 (YJR143C), dolichyl-phosphate-mannose-protein mannosyltransferase: microarray RNA expression level
- HMS2 (YJR147W), Hms2p: microarray RNA expression level
- MET14 (YKL001C), adenylyl-sulfate kinase: microarray RNA expression level
- MRP17 (YKL003C), mitochondrial 37S ribosomal protein bS6m MRP17: microarray RNA expression level
- ATP7 (YKL016C), F1F0 ATP synthase subunit d: microarray RNA expression level
- MAE1 (YKL029C), malate dehydrogenase (oxaloacetate-decarboxylating): microarray RNA expression level
- YKL036C: microarray RNA expression level
- PHD1 (YKL043W), Phd1p: microarray RNA expression level
- FBA1 (YKL060C), fructose-bisphosphate aldolase FBA1: microarray RNA expression level
- MNR2 (YKL064W), putative Mg(2+) transporter MNR2: microarray RNA expression level
- LHS1 (YKL073W), Hsp70 family chaperone LHS1: microarray RNA expression level
- VMA5 (YKL080W), H(+)-transporting V1 sector ATPase subunit C: microarray RNA expression level
- TEF4 (YKL081W), translation elongation factor EF1B gamma: microarray RNA expression level
- CAB3 (YKL088W), phosphopantothenoylcysteine decarboxylase complex subunit CAB3: microarray RNA expression level
- CWP1 (YKL096W), Cwp1p: microarray RNA expression level
- GFA1 (YKL104C), glutamine--fructose-6-phosphate transaminase (isomerizing) GFA1: microarray RNA expression level
- PGM1 (YKL127W), phosphoglucomutase PGM1: microarray RNA expression level
- PIR3 (YKL163W), beta-1,3-glucan linked protein: microarray RNA expression level
- ZRT3 (YKL175W), Zn(2+) transporter ZRT3: microarray RNA expression level
- DPH2 (YKL191W), 2-(3-amino-3-carboxypropyl)histidine synthase: microarray RNA expression level
- UBA1 (YKL210W), E1 ubiquitin-activating protein UBA1: microarray RNA expression level
- URA1 (YKL216W), dihydroorotate dehydrogenase: microarray RNA expression level
- YKR018C, uncharacterized protein: microarray RNA expression level
- UTH1 (YKR042W), SUN family protein UTH1: microarray RNA expression level
- TIF1 (YKR059W), translation initiation factor eIF4A: microarray RNA expression level
- PSR1 (YLL010C), phosphatase: microarray RNA expression level
- DPS1 (YLL018C), aspartate--tRNA ligase DPS1: microarray RNA expression level
- SSA2 (YLL024C), Hsp70 family chaperone SSA2: microarray RNA expression level
- RPL8B (YLL045C), 60S ribosomal protein eL8 RPL8B: microarray RNA expression level
- RPL15A (YLR029C), 60S ribosomal protein eL15 RPL15A: microarray RNA expression level
- YLR035C-A, gag-pol fusion protein: microarray RNA expression level
- PDC1 (YLR044C), indolepyruvate decarboxylase 1: microarray RNA expression level
- SHM2 (YLR058C), glycine hydroxymethyltransferase SHM2: microarray RNA expression level
- FRS1 (YLR060W), phenylalanine--tRNA ligase subunit beta: microarray RNA expression level
- CCW12 (YLR110C), Ccw12p: microarray RNA expression level
- PDC5 (YLR134W), indolepyruvate decarboxylase 5: microarray RNA expression level
- YLR157C-A, gag protein: microarray RNA expression level
- ASP3-3 (YLR158C), asparaginase ASP3-3: microarray RNA expression level
- YLR159W, uncharacterized protein: microarray RNA expression level
- YLR162W, uncharacterized protein: microarray RNA expression level
- RRT15 (YLR162W-A), Rrt15p: microarray RNA expression level
- YLR227W-A, gag protein: microarray RNA expression level
- YEF3 (YLR249W), translation elongation factor EF-3: microarray RNA expression level
- YLR256W-A, gag protein: microarray RNA expression level
- RPS28B (YLR264W), 40S ribosomal protein eS28 RPS28B: microarray RNA expression level
- CTS1 (YLR286C), chitinase: microarray RNA expression level
- VRP1 (YLR337C), Vrp1p: microarray RNA expression level
- ILV5 (YLR355C), ketol-acid reductoisomerase: microarray RNA expression level
- RSC2 (YLR357W), Rsc2p: microarray RNA expression level
- YLR379W: microarray RNA expression level
- COX8 (YLR395C), cytochrome c oxidase subunit VIII: microarray RNA expression level
- YLR410W-A, gag protein: microarray RNA expression level
- INA1 (YLR413W), Ina1p: microarray RNA expression level
- IMD3 (YLR432W), IMP dehydrogenase IMD3: microarray RNA expression level
- YLR463C: microarray RNA expression level
- BSC3 (YLR465C), Dubious open reading frame; unlikely to encode a functional protein, based on available experimental and comparative sequence data; not conserved in closely related Saccharomyces species; 100% of YLR465C overlaps the uncharacterized ORF YLR464W and 86% of YLR465C overlaps the verified gene YRF1-4: microarray RNA expression level
- YRF1-4 (YLR466W), Y' element ATP-dependent helicase protein 1 copy 4: microarray RNA expression level
- YAP1 (YML007W), DNA-binding transcription factor YAP1: microarray RNA expression level
- YML039W, gag-pol fusion protein: microarray RNA expression level
- YML040W, gag protein: microarray RNA expression level
- YML045W, gag-pol fusion protein: microarray RNA expression level
- YML045W-A, gag protein: microarray RNA expression level
- HMG1 (YML075C), hydroxymethylglutaryl-CoA reductase (NADPH) HMG1: microarray RNA expression level
- ATP18 (YML081C-A), F1F0 ATP synthase subunit i: microarray RNA expression level
- TAF8 (YML114C), Taf8p: microarray RNA expression level
- VAN1 (YML115C), Van1p: microarray RNA expression level
- NAB6 (YML117W), Nab6p: microarray RNA expression level
- ERG13 (YML126C), hydroxymethylglutaryl-CoA synthase: microarray RNA expression level
- YML133C, Y' element ATP-dependent helicase: microarray RNA expression level
- ARA2 (YMR041C), D-arabinose 1-dehydrogenase (NAD(P)(+)) ARA2: microarray RNA expression level
- YMR045C, gag-pol fusion protein: microarray RNA expression level
- YMR046C, gag protein: microarray RNA expression level
- YMR046W-A: microarray RNA expression level
- YMR050C, gag-pol fusion protein: microarray RNA expression level
- YMR051C, gag protein: microarray RNA expression level
- YMR085W, uncharacterized protein: microarray RNA expression level
- ILV2 (YMR108W), acetolactate synthase catalytic subunit: microarray RNA expression level
- RPL15B (YMR121C), 60S ribosomal protein eL15 RPL15B: microarray RNA expression level
- ICY1 (YMR195W), Icy1p: microarray RNA expression level
- PFK2 (YMR205C), 6-phosphofructokinase subunit beta: microarray RNA expression level
- HOR7 (YMR251W-A), Hor7p: microarray RNA expression level
- ADH2 (YMR303C), alcohol dehydrogenase ADH2: microarray RNA expression level
- GAS1 (YMR307W), 1,3-beta-glucanosyltransferase GAS1: microarray RNA expression level
- NIP1 (YMR309C), translation initiation factor eIF3 core subunit c: microarray RNA expression level
- YNL054W-A, gag protein: microarray RNA expression level
- MKS1 (YNL076W), Mks1p: microarray RNA expression level
- FPR1 (YNL135C), peptidylprolyl isomerase FPR1: microarray RNA expression level
- YNL190W, uncharacterized protein: microarray RNA expression level
- SSB2 (YNL209W), Hsp70 family ATPase SSB2: microarray RNA expression level
- LAP3 (YNL239W), bleomycin hydrolase: microarray RNA expression level
- ZWF1 (YNL241C), glucose-6-phosphate dehydrogenase: microarray RNA expression level
- ATG2 (YNL242W), Atg2p: microarray RNA expression level
- TOF1 (YNL273W), Tof1p: microarray RNA expression level
- YNL276C: microarray RNA expression level
- YNL284C-A, gag protein: microarray RNA expression level
- SEC21 (YNL287W), coatomer subunit gamma: microarray RNA expression level
- EGT2 (YNL327W), Egt2p: microarray RNA expression level
- PEX6 (YNL329C), AAA family ATPase peroxin 6: microarray RNA expression level
- RPB11 (YOL005C), DNA-directed RNA polymerase II core subunit RPB11: microarray RNA expression level
- YOL014W, uncharacterized protein: microarray RNA expression level
- RPP2A (YOL039W), ribosomal protein P2 RPP2A: microarray RNA expression level
- ADH1 (YOL086C), alcohol dehydrogenase ADH1: microarray RNA expression level
- SDD3 (YOL098C), Sdd3p: microarray RNA expression level
- YOL103W-A, gag protein: microarray RNA expression level
- YOL103W-B, gag-pol fusion protein: microarray RNA expression level
- HRP1 (YOL123W), Hrp1p: microarray RNA expression level
- MDH2 (YOL126C), malate dehydrogenase MDH2: microarray RNA expression level
- ENB1 (YOL158C), Enb1p: microarray RNA expression level
- AKR2 (YOR034C), putative palmitoyltransferase AKR2: microarray RNA expression level
- NOB1 (YOR056C), rRNA-binding endoribonuclease: microarray RNA expression level
- RPL3 (YOR063W), 60S ribosomal protein uL3 RPL3: microarray RNA expression level
- NRT1 (YOR071C), nicotinamide riboside transporter: microarray RNA expression level
- YOR192C-A, gag protein: microarray RNA expression level
- YOR192C-B, gag-pol fusion protein: microarray RNA expression level
- DED1 (YOR204W), DEAD-box ATP-dependent RNA helicase DED1: microarray RNA expression level
- RRP36 (YOR287C), rRNA-processing protein RRP36: microarray RNA expression level
- NOP58 (YOR310C), RNA-processing protein NOP58: microarray RNA expression level
- PMT3 (YOR321W), dolichyl-phosphate-mannose-protein mannosyltransferase PMT3: microarray RNA expression level
- ALD4 (YOR374W), aldehyde dehydrogenase (NADP(+)) ALD4: microarray RNA expression level
- GDH1 (YOR375C), glutamate dehydrogenase (NADP(+)) GDH1: microarray RNA expression level
- FIT2 (YOR382W), Fit2p: microarray RNA expression level
- YOR385W, uncharacterized protein: microarray RNA expression level
- PMA2 (YPL036W), H(+)-exporting P2-type ATPase PMA2: microarray RNA expression level
- DIG1 (YPL049C), Dig1p: microarray RNA expression level
- ALD6 (YPL061W), aldehyde dehydrogenase (NADP(+)) ALD6: microarray RNA expression level
- SSE1 (YPL106C), adenyl-nucleotide exchange factor SSE1: microarray RNA expression level
- KES1 (YPL145C), oxysterol-binding protein KES1: microarray RNA expression level
- PPQ1 (YPL179W), protein-serine/threonine phosphatase: microarray RNA expression level
- NIP7 (YPL211W), ribosome biosynthesis protein NIP7: microarray RNA expression level
- YPL238C: microarray RNA expression level
- HSP82 (YPL240C), Hsp90 family chaperone HSP82: microarray RNA expression level
- YPL257W-A, gag protein: microarray RNA expression level
- TIF6 (YPR016C), translation initiation factor 6: microarray RNA expression level
- ATP20 (YPR020W), F1F0 ATP synthase subunit g: microarray RNA expression level
- HTS1 (YPR033C), histidine--tRNA ligase: microarray RNA expression level
- TIF5 (YPR041W), translation initiation factor eIF5: microarray RNA expression level
- RPL43A (YPR043W), 60S ribosomal protein eL43 RPL43A: microarray RNA expression level
- OPI11 (YPR044C), Dubious open reading frame; unlikely to encode a functional protein, based on available experimental and comparative sequence data; largely overlaps verified gene RPL43A/YPR043W; deletion confers sensitivity to GSAO: microarray RNA expression level
- OPY2 (YPR075C), Opy2p: microarray RNA expression level
- YPR158W-B, gag-pol fusion protein: microarray RNA expression level

Regulator: SIN4
Regulator gene: YNL236W, Sin4p
